Automatic matches of the figure's words to Homo sapiens gene names (unchecked): TLR9, NOD2, NOD1, IRF3, ADA, STAT1, TIRAP, MYD88

Caption: Overview of innate immune signals during B. abortus infection. B. abortus-associated molecular patterns are recognized by pattern-recognition receptors. TLR2 is activated by lipidated outer membrane proteins (L-Omp16 and L-Omp19); TLR4 is activated by B. abortus LPS and unlipidated outer membrane protein-16 (U-Omp16); and TLR9 is activated by B. abortus DNA. TLR activation leads to intracellular signaling via MyD88 and IRAK-4 resulting in the activation of NF-κB and MAPKs producing inflammatory cytokines. Cytosolic sensors are also involved in B. abortus DNA recognition. This pathway involves an unknown receptor leading to IFN-β production dependent on STING and IRF3 activation. Autocrine signaling through the IFN I receptor (IFNAR) leads to activation of signal transducers JAK and STAT1 which culminates in the transcriptional induction of genes that carry promoters with IFN-stimulated response elements (ISRE). Other cytosolic receptors such as NOD1 and NOD2 play an additional role in recognizing B. abortus. Activation of these receptors by Brucella culminates in NF-κB activation resulting in cytokines synthesis. Solid arrows represent the TLR and non-TLR signaling pathways involving MyD88/IRAK-4 axis important to control B. abortus infection. Discontinuous arrows represent TLR, NOD1, NOD2, and type I IFN receptor signaling that are not necessary for B. abortus clearance.
Paper: The role of innate immune signals in immunity to Brucella abortus. Marco Túlio R. Gomes, et al. Front Cell Infect Microbiol. 2012;2:130. PMC3480720, Figure 1
Pathway figure: Innate immune signals during B
